A drug

Properties:
- Formula: C6492H10060N1724O2028S42
- Exact mass: 145964.5332
- Mol weight: 146054.48
- Type: Peptide Monoclonal antibody
- Sequence: (Heavy chain) EVQLVQSGAE VKKPGASVKV SCKASGYTFT SYVIHWVRQR PGQGLAWMGY INPYNDGTKY NERFKGKVTI TSDRSTSTVY MELSSLRSED TAVYLCGREG IRYYGLLGDY WGQGTLVTVS SASTKGPSVF PLAPSSKSTS GGTAALGCLV KDYFPEPVTV SWNSGALTSG VHTFPAVLQS SGLYSLSSVV TVPSSSLGTQ TYICNVNHKP SNTKVDKKVE PKSCDKTHTC PPCPAPELLG GPSVFLFPPK  PKDTLMISRT  PEVTCVVVDV  SHEDPEVKFN  WYVDGVEVHN  AKTKPREEQY 300 NSTYRVVSVL  TVLHQDWLNG  KEYKCKVSNK  ALPAPIEKTI  SKAKGQPREP QVYTLPPSRD  ELTKNQVSLT  CLVKGFYPSD  IAVEWESNGQ  PENNYKTTPP VLDSDGSFFL  YSKLTVDKSR  WQQGNVFSCS  VMHEALHNHY  TQKSLSLSPG  K (Light chain) DIQMTQSPSS LSASVGDRVT ITCGTSEDII NYLNWYQQKP GKAPKLLIYH TSRLQSGVPS RFSGSGSGTD FTLTISSLQP EDFATYYCQQ GYTLPYTFGQ GTKVEIKRTV AAPSVFIFPP SDEQLKSGTA SVVCLLNNFY PREAKVQWKV DNALQSGNSQ ESVTEQDSKD STYSLSSTLT LSKADYEKHK VYACEVTHQG LSSPVTKSFN RGEC (Disulfide bridge: H22-H96, H148-H204, H265-H325, H371-H429, H230-H'230, H233-H'233, L23-L88, L134-L194, H224-L214)

Efficacy:
- Antiasthmatic, Anti-IL-5 receptor alpha antibody

Diseases:
- Asthma, eosinophilic phenotype

Targets:
- IL5RA (CD125)

Pathways of the targets:
- Cytokine-cytokine receptor interaction (hsa04060)

Class:
- Immunological agent
- DG02019  Interleukin inhibitor

This drug is Benralizumab (USAN/INN).
KEGG drug D09874
Also called: Benralizumab (genetical recombination) (JAN); Fasenra (TN)

Classification:
- Anatomical Therapeutic Chemical (ATC) classification > R RESPIRATORY SYSTEM > R03 DRUGS FOR OBSTRUCTIVE AIRWAY DISEASES > R03D OTHER SYSTEMIC DRUGS FOR OBSTRUCTIVE AIRWAY DISEASES > R03DX Other systemic drugs for obstructive airway diseases > R03DX10 Benralizumab
- USP drug classification > Respiratory Tract/Pulmonary Agents > Respiratory Tract Agents, Other > Immunomodulators > Benralizumab
- Therapeutic category of drugs in Japan > 2  Agents affecting individual organs > 22  Respiratory organ agents > 229  Miscellaneous > 2290  Miscellaneous
- Drug groups > Immunological agent > DG02019  Interleukin inhibitor
- Drug classes > Immunological agent > DG02019  Interleukin inhibitor
- Target-based classification of drugs > Signaling molecules and receptors > Cytokine receptors > Interleukin receptors > IL5RA (CD125)
- New drug approvals in the USA [br08319.html] > New molecular entities and new therapeutic biological products
- New drug approvals in Europe [br08329.html] > European public assessment reports (EPAR) authorised medicine
- New drug approvals in Japan [br08318.html] > Drugs with new active ingredients
- New drug approvals in the USA, Europe and Japan [br08328.html] > Approval dates by FDA, EMA and PMDA

Comment:
- Therapeutic category: 2290
- ATC code: R03DX10
- Product: D09874<JP/US>

Cross-references:
- CAS: 1044511-01-4
- PubChem: 124490602
